Organism: Homo sapiens
Source: CORUM
Purification: anti bait coimmunoprecipitation; anti tag coimmunoprecipitation
Reference: PMID 14583609

Subunits (3):
- PIK3R1 (phosphoinositide-3-kinase regulatory subunit 1): Phosphatidylinositol 3-kinase regulatory subunit alpha
- LCK (LCK proto-oncogene, Src family tyrosine kinase): Tyrosine-protein kinase Lck
- NOTCH1 (notch receptor 1): Neurogenic locus notch homolog protein 1

Complex: Notch1-p56lck-PI3K complex
Anti-apoptotic function may result from elevated expression of anti-apoptotic genes like IAP-2, Bcl-xl or FLIP.
Functions: Notch signaling pathway; T cell differentiation; negative regulation of apoptotic process; positive regulation of DNA-templated transcription
